Text mining of the figure suggests these Homo sapiens genes: CDH5, TIE1, VWF, CDH2, MMP2, MMP9

Caption: Endothelial to mesenchymal transition (EndoMT) in PAH. EndoMT in PAH is thought to be an important process contributing to vascular remodeling. Activation by transcriptional factors, hypoxia, haemodynamic forces, inflammation, and TGF-β/BMP pathway signaling pulmonary endothelial cells (PAECs) undergo cellular transition to a mesenchymal phenotype, in which PAECs lose endothelial markers and gain mesenchymal markers, such as αSMA and TWIST. These mesenchymal-like cells present an invasive character and hence contribute to vascular remodeling in PAH.
Paper: Endothelial Dysfunction in Pulmonary Hypertension: Cause or Consequence?. Kondababu Kurakula, et al. Biomedicines. 2021 Jan;9(1):57. PMC7827874, Figure 4
Pathway figure: Endothelial to mesenchymal transition (EndoMT) in PAH
